Caption: Sulfur trafficking in the synthesis of the thiolated nucleosides in S. enterica. The dotted arrows indicate uncertainties as to whether other proteins participate in sulfur mobilization, since the details of the transfer have not been established, whereas solid arrows indicate established pathways. Sulfur from Cys is transferred to IscS, creating a persulfide, and the sulfur is in turn moved to its various target proteins in the synthesis of s4U, (c)mnm5s2U (s2U), s2C, and ms2i(o)6A (ms2) (). The synthesis of all thiolated nucleosides requires IscS, and mutants deficient in all thiolated nucleosides are designated class I mutants. In the synthesis of s4U and (c)mnm5s2U, sulfur is transferred directly from the persulfide present in IscS to a protein, which is ThiI in the synthesis of s4U or TusA in the synthesis of (c)mnm5s2U ([Fe-S] protein-independent pathway or pathway II). The arrow from IscS to ThiI represents the direct transfer of sulfur from IscS to ThiI (, , ), and the multistep arrow between IscS and MnmA shows the TusA-to-TusD/TusBC/TusE sulfur relay (). Mutants defective in these pathways are designated class II mutants, mutants deficient only in s4U are class IIA, and those deficient only in mnm5s2U are class IIB. The synthesis of s2C and ms2i(o)6A depends on [Fe-S] cluster proteins, whose formation is dependent on proteins IscU, IscA, Fdx, HscA, and HscB () ([Fe-S]-dependent pathway or pathway III). Besides IscU, only IscA is shown, since its presence is required for efficient formation of only ms2i(o)6A, and this IscA-mediated stimulation may act by optimizing IscU[Fe-S] formation (arrow a) and/or by optimizing mature MiaB formation (arrow b). Mutants deficient in s2C and ms2i(o)6A are designated class III mutants. The mutants deficient only in s2C are class IIIA mutants, and those that are deficient only in ms2i(o)6A are class IIIB mutants.
Paper: Structural Alterations of the Cysteine Desulfurase IscS of Salmonella enterica Serovar Typhimurium Reveal Substrate Specificity of IscS in tRNA Thiolation. Hans K. Lundgren, et al. J Bacteriol. 2006 Apr;188(8):3052-3062. PMC1447000, F2
Pathway figure: Sulfur trafficking in the synthesis of the thiolated nucleosides in S
